Prelid3b (MGI:MGI:1913640)
Organism: Mus musculus
Type: Gene Ontology causal activity model

Other statements:
- Prelid3b (located in mitochondrion) [PMID 18614015]